A compound

Properties:
* Formula: C11H12NO
* Exact mass: 174.0919
* Mol weight: 174.2191

Classification:
* Phytochemical compounds > Alkaloids > Alkaloids derived from tryptophan and anthranilic acid > Quinoline alkaloids

The compound described above: Echinorine
KEGG compound C10665
Also called: Quinolinium, 4-methoxy-1-methyl-

Cross-references:
* CAS: 18095-64-2
* PubChem: 12848
* ChEBI: 4750
* KNApSAcK: C00002155
* 3DMET: B04041
* NIKKAJI: J13.375B
